Pathway figure: The glycolysis and pentose phosphate pathways (PPP) are tightly connected
Paper: The Pentose Phosphate Pathway as a Potential Target for Cancer Therapy. Eunae Sandra Cho, et al. Biomol Ther (Seoul). 2018 Jan;26(1):29-38. PMC5746035, F1
Automatic matches of the figure's words to Homo sapiens gene names (unchecked): G6PD, F2, TIGAR, FBP1, ACY1

Caption: The glycolysis and pentose phosphate pathways (PPP) are tightly connected. The glucose entering the in cell membrane is rapidly phosphorylated by HK and converted to G-6-P. The G-6-P is metabolized either by the glycolytic pathway, generating pyruvate and lactate, or by PPP to produce NADPH. The F-6-P and G-3-P generated from the non-oxidative branch of PPP can enter glycolysis or gluconeogenesis. The NADPH is generated from oxidative PPP in cytosolic space and serine-driven one carbon metabolism in mitochondria. Arrows indicate irreversible enzymatic steps, and bi-directional arrows indicate interconverting reversible reactions determined by substrate concentration. Inset (left) shows the feed-forward regulatory loop of PFK-1 as a rate-limiting step of glycolytic flux. G-6-P: glucose-6-phosphate, F-6-P: fructose-6-phosphate, F-1,6-P: fructose1,6-bisphosphate, F-2,6-BP: fructose2,6-bisphosphate, G-3-P: glyceraldehyde-3-phosphate, PEP: phosphoenolpyruvate, 6-PG: 6-phosphoglucolactone, R-5-P: Ribose-5-phosphate, HK: Hexokinase, PGI: phosphoglucose isomerase, PFK-1: phophofructokinase-1, FBP-1: fructose-1,6-bisphosphatase, PK: pyruvate kinase, G6PD: glucose-6-phosphate dehydrogenase, 6-PGD: 6-phosphogluconate dehydrogenase, PFKFB: 6-phosphofructo-2-kiase/fructose-2,6-biphosphatase, TIGAR: TP53-induced glycolysis and apoptosis regulator.
